Verma2016 - HIV and HPV co-infection, T-cell response (BioModels BIOMD0000000872)

Organism: Homo sapiens
Publication: PMID 28060843
Annotated as: NCIT:C15261, NCIT:C14219

This is a COPASI version of the HIV/HPV coinfection model submitted to PLoS One.
Title: Modeling the mechanisms by which HIV-associated immunosuppression influences HPV persistence at the oral mucosa
Authors: Meghna Verma*, Samantha Erwin*, Vida Abedi, Raque Hontecillas, Stefan Hoops, Andrew Leber, Josep Bassaganya-Riera, Stanca Ciupe
* Contributed equally to the work
Corresponding Authors: Josep Bassaganya-Riera and Stanca Ciupe

Compartments: default (size 1)

Species
- V: symbol s2; unknown; initial 48000; NCIT:C14219. HIV
- I: symbol s3; unknown; initial 2364.03; NCIT:C97350. HIV infected cells
- T: symbol s4; unknown; initial 250000; NCIT:C97350. CD4+ T cells
- W: symbol s14; unknown; initial 0; EFO:0004510. HPV
- E: symbol s16; unknown; initial 0.01; NCIT:C12543. HPV specific CTL
- Y2: symbol s13; unknown; initial 0; NCIT:C12578. HPV self-proliferating cells
- Y1: symbol s12; unknown; initial 1; NCIT:C12578. HPV infected cells

Reactions
1. Production of HIV virion: (nothing) => V
   catalyst: I
   rate = default * Rate_Law_for_Production_of_HIV_virion_1(N1, delta, e_pi, s3)
   with delta = 1
   N1 - Ciupe MS, Bivort BL, Bortz DM, Nelson PW. Estimating kinetic parameters from HIV primary infection data through the eyes of three different mathematical models. Math Biosci. 2006;200:1-27. delta - Klatt NR, Shudo E, Ortiz AM, Engram JC, Paiardini M, Lawson B, et al. CD8+ lymphocytes control viral replication in SIVmac239-infected rhesus macaques without decreasing the lifespan of productively infected cells. PLoS Pathog. 2010; 6:1-11.
2. Death of HIV: V => (nothing)
   rate = default * c1 * s2
   Ramratnam B, Bonhoeffer S, Binley J, Hurley A, Zhang L, Mittler JE, et al. Rapid production and clearance of HIV-1 and hepatitis C virus assessed by large volume plasma apheresis. Lancet. 1999;354:1782-5.
3. Production of HIV infected cells: T => I
   catalyst: V
   rate = default * Rate_Law_for_production_of_HIV_infected_cells_1(beta, e_rt, s2, s4)
4. Production of T cells: (nothing) => T
   rate = default * Constant_flux__irreversible(s)
5. Decay of T cells: T => (nothing)
   rate = default * d * s4
   Mohri H, Perelson AS, Tung K, Ribeiro RM, Ramratnam B, Markowitz M, et al. Increased turnover of T lymphocytes in HIV-1 infection and its reduction by antiretroviral therapy. J Exp Med. 2001;194:1277-88.
6. Decay of HIV-infected: I => (nothing)
   rate = default * k1 * s3
   with k1 = 1
   Klatt NR, Shudo E, Ortiz AM, Engram JC, Paiardini M, Lawson B, et al. CD8+ lymphocytes control viral replication in SIVmac239-infected rhesus macaques without decreasing the lifespan of productively infected cells. PLoS Pathog. 2010; 6:1-11.
7. Production of HPV-self-proliferating cells by HPV infected: Y1 => Y2
   rate = default * epi * s12
   Murall CL, Bauch CT, Day T. Could the human papillomavirus vaccines drive virulence evolution? Proc Biol Sci. 2015;282:20141069.
8. Production of HPV due to HPVinfected: (nothing) => W
   catalyst: Y1
   rate = default * Rate_Law_for_Production_of_HPV_due_to_HPVinfected_1(k1, mu, s12)
   with k1 = 1000
   Murall CL, Bauch CT, Day T. Could the human papillomavirus vaccines drive virulence evolution? Proc Biol Sci. 2015;282:20141069.
9. Death of HPV infected due to Effector cells: Y1 => (nothing)
   catalyst: E
   rate = default * Death_of_HPV_self_proliferating_due_to_Effector_cells(a, s12, s16)
   with a = 0.01
   Murall CL, Bauch CT, Day T. Could the human papillomavirus vaccines drive virulence evolution? Proc Biol Sci. 2015;282:20141069.
10. Decay of HPV self-proliferating: Y2 => (nothing)
   rate = default * k1 * s13
   with k1 = 0.048
   Murall CL, Bauch CT, Day T. Could the human papillomavirus vaccines drive virulence evolution? Proc Biol Sci. 2015;282:20141069.
11. Logistic term for Effector cells: E => (nothing)
   modifiers: Y2 (raises the rate), T (lowers the rate)
   rate = default * Logistic_term_for_Effector_cells_1(b, omega, s13, s16, s4)
   with b = 3.5e-05
12. Death of HPV self-proliferating cells due to effector cells: Y2 => (nothing)
   catalyst: E
   rate = default * Death_of_HPV_self_proliferating_cells_due_to_effector_cells(a, s13, s16)
   with a = 0.01
   Murall CL, Bauch CT, Day T. Could the human papillomavirus vaccines drive virulence evolution? Proc Biol Sci. 2015;282:20141069.
13. Decay of HPV-infected cells: Y1 => (nothing)
   rate = default * mu * s12
   Murall CL, Bauch CT, Day T. Could the human papillomavirus vaccines drive virulence evolution? Proc Biol Sci. 2015;282:20141069.
14. Decay of HPV: W => (nothing)
   rate = default * k1 * s14
   with k1 = 0.05
   Murall CL, Bauch CT, Day T. Could the human papillomavirus vaccines drive virulence evolution? Proc Biol Sci. 2015;282:20141069.
15. Proliferation of HPV self-proliferating cells: Y2 => 2 Y2
   catalyst: Y2
   rate = default * Proliferation_of_HPV_self_proliferating(epi, r, s13)
   with r = 0.1
   Murall CL, Bauch CT, Day T. Could the human papillomavirus vaccines drive virulence evolution? Proc Biol Sci. 2015;282:20141069.
16. Productionof HPV infected cells: Y1 => 2 Y1
   catalyst: W
   modifier: V (raises the rate)
   rate = default * Productionof_HPV_infected_cells(N2, p, phi, psi, s12, s14, s2)
   with N2 = 10000, p = 2.0833e-05, phi = 1e+06, psi = 0.0067
   Murall CL, Bauch CT, Day T. Could the human papillomavirus vaccines drive virulence evolution? Proc Biol Sci. 2015;282:20141069.
17. Production of Effector cell: E => 2 E
   catalyst: Y2
   rate = default * Rate_Law_for_Production_of_Effector_cell_1_1(omega, s13, s16)
   Murall CL, Bauch CT, Day T. Could the human papillomavirus vaccines drive virulence evolution? Proc Biol Sci. 2015;282:20141069.
18. Production of HPV due to HPV self proliferating: (nothing) => W
   modifier: Y2 (raises the rate)
   rate = default * Production_of_HPV_due_to_HPV_self_proliferating_1(k2, mu, s13)
   with k2 = 1000
   Murall CL, Bauch CT, Day T. Could the human papillomavirus vaccines drive virulence evolution? Proc Biol Sci. 2015;282:20141069.

Functions
- Death_of_HPV_self_proliferating_cells_due_to_effector_cells(a, s13, s16) = a * s16 * s13
- Logistic_term_for_Effector_cells_1(b, omega, s13, s16, s4) = omega * s13 * s16 * s16 / (b * s4)
- Rate_Law_for_Production_of_HPV_due_to_HPVinfected_1(k1, mu, s12) = mu * k1 * s12
- Rate_Law_for_production_of_HIV_infected_cells_1(beta, e_rt, s2, s4) = (1 - e_rt) * beta * s4 * s2
- Production_of_HPV_due_to_HPV_self_proliferating_1(k2, mu, s13) = mu * k2 * s13
- Productionof_HPV_infected_cells(N2, p, phi, psi, s12, s14, s2) = psi * s14 * ((1 + p * s2) * N2 - s12) / (phi + (1 + p * s2) * N2 - s12)
- Death_of_HPV_self_proliferating_due_to_Effector_cells(a, s12, s16) = a * s12 * s16
- Rate_Law_for_Production_of_HIV_virion_1(N1, delta, e_pi, s3) = (1 - e_pi) * N1 * delta * s3
- Rate_Law_for_Production_of_Effector_cell_1_1(omega, s13, s16) = omega * s13 * s16
- Proliferation_of_HPV_self_proliferating(epi, r, s13) = r * epi * s13
- Constant_flux__irreversible(v) = v

Parameters
e_rt = 0; e_pi = 0; epi = 0.5; omega = 0.001; mu = 0.048; beta = 1.97002e-07; c1 = 23; N1 = 467; s = 4864.03; d = 0.01

Initial assignments
- s3 = beta * s4 * s2
- beta = c1 / (N1 * s4)
- s = d * s4 + beta * s4 * s2